Reaction: O-phospho-L-serine (MNXM1094062) + a tRNACys (MNXM162355) + ATP (MNXM3) = diphosphate (MNXM11) + an O-phospho-L-seryl-[tRNACys] (MNXM727312) + AMP (MNXM728294)
Not balanced or not checked.
Compounds:
- O-phospho-L-serine (MNXM1094062; chebi:57524), C3H6NO6P, charge -2, SMILES [NH3+][C@@H](COP(=O)([O-])[O-])C(=O)[O-]
- a tRNACys (MNXM162355; metacycM:CYS-tRNAs), C28H34N11O21P3*, charge -3, SMILES [*]OP(=O)([O-])OC[C@H]1O[C@@H](N2C=CC(N)=NC2=O)[C@H](O)[C@@H]1OP(=O)([O-])OC[C@H]1O[C@@H](N2C=CC(N)=NC2=O)[C@H](O)[C@@H]1OP(=O)([O-])OC[C@H]1O[C@@H](N2C=NC3=C(N)N=CN=C32)[C@H](O)[C@@H]1O
- ATP (MNXM3; chebi:30616), C10H12N5O13P3, charge -4, SMILES NC1=NC=NC2=C1N=CN2[C@@H]1O[C@H](COP(=O)([O-])OP(=O)([O-])OP(=O)([O-])[O-])[C@@H](O)[C@H]1O
- diphosphate (MNXM11; chebi:33019), HO7P2, charge -3, SMILES [H]OP(=O)([O-])OP(=O)([O-])[O-]
- an O-phospho-L-seryl-[tRNACys] (MNXM727312; metacycM:L-SEP-tRNACys), C31H39N12O26P4*, charge -4, SMILES [*]OP(=O)([O-])OC[C@H]1O[C@@H](N2C=CC(N)=NC2=O)[C@H](O)[C@@H]1OP(=O)([O-])OC[C@H]1O[C@@H](N2C=CC(N)=NC2=O)[C@H](O)[C@@H]1OP(=O)([O-])OC[C@H]1O[C@@H](N2C=NC3=C(N)N=CN=C32)[C@H](OC(=O)[C@@H]([NH3+])COP(=O)([O-])[O-])[C@@H]1O
- AMP (MNXM728294; chebi:456215), C10H12N5O7P, charge -2, SMILES NC1=NC=NC2=C1N=CN2[C@@H]1O[C@H](COP(=O)([O-])[O-])[C@@H](O)[C@H]1O

The same reaction in each source database:
- MetaCyc: a tRNACys + O-phospho-L-serine + ATP => an O-phospho-L-seryl-[tRNACys] + diphosphate + AMP

Names: O-phosphoserine--tRNA ligase
EC numbers: 6.1.1.27 (O-phosphoserine--tRNA ligase)
Source identifiers: MetaCyc RXN-10718
MetaNetX MNXR116486
